Endothelins
Homo sapiens, Comparative Toxicogenomics Database, MeSH D016232

Effects on cell and tissue processes:
- Diltiazem inhibits the reaction [Endothelins results in increased vasoconstriction], in Skin (PMID 8759071)
- Endothelins results in increased vasoconstriction, in Skin (PMID 8759071)
- PD 145065 inhibits the reaction [Endothelins results in increased vasoconstriction], in Skin (PMID 8759071)
